Pathway figure: Metabolic reactions of the storage carbohydrates pathway in S
Paper: Interaction of storage carbohydrates and other cyclic fluxes with central metabolism: A quantitative approach by non-stationary 13C metabolic flux analysis. C.A. Suarez-Mendez, et al. Metab Eng Commun. 2016 Dec;3:52-63. PMC5779734, F1
Candidate Homo sapiens genes, from OCR of the figure and alias matching: VCAN, NTHL1, TPSAB1, TREH, SLC7A13

Caption: Metabolic reactions of the storage carbohydrates pathway in S. cerevisiae. Letters in italics represent the enzyme/reaction. All metabolites are intracellular except those identified with –ec, which stands for extracellular. Double arrows indicate reversible reactions.
